OTUD7A (OTU domain containing 7A)
Signalling relations curated in SPIKE. Organism: Homo sapiens.

Interacts with: VHL (Y2H) [PMID 17145710]